Relations of Homo sapiens 1-methyl-7H-xanthine in Comparative Toxicogenomics Database, through Pathway Commons

1-methyl-7H-xanthine is produced from 1,7-dimethylxanthine.
1-methyl-7H-xanthine is used to produce 1-methyluric acid.